Reaction: 5'-deoxyadenosine (MNXM1103313) + [mycofactocin precursor peptide]-C-terminal glycyl-N-{5-[(4-hydroxyphenyl)methyl]-4,4-dimethyl-2-oxopyrrolidin-3-yl}acetamide (MNXM1135029) + A (MNXM35) + L-methionine (MNXM738804) = AH2 (MNXM1105763) + [mycofactocin precursor peptide]-C-terminal glycyl-N-{[2-(4-hydroxyphenyl)ethenyl]-3-methylbutanamide} (MNXM1135028) + S-adenosyl-L-methionine (MNXM1363767)
Not balanced or not checked.
Compounds:
- 5'-deoxyadenosine (MNXM1103313; chebi:17319), C10H13N5O3, charge 0, SMILES C[C@H]1O[C@@H](N2C=NC3=C2N=CN=C3N)[C@H](O)[C@@H]1O
- [mycofactocin precursor peptide]-C-terminal glycyl-N-{5-[(4-hydroxyphenyl)methyl]-4,4-dimethyl-2-oxopyrrolidin-3-yl}acetamide (MNXM1135029; rheaG:16818)
- A (MNXM35; chebi:13193), H4*, charge 0, SMILES [H][*]([H])([H])[H]
- L-methionine (MNXM738804; chebi:57844), C5H11NO2S, charge 0, SMILES CSCC[C@H]([NH3+])C(=O)[O-]
- AH2 (MNXM1105763; chebi:17499), H4*, charge 0, SMILES [H][*]([H])([H])[H]
- [mycofactocin precursor peptide]-C-terminal glycyl-N-{[2-(4-hydroxyphenyl)ethenyl]-3-methylbutanamide} (MNXM1135028; rheaG:16816)
- S-adenosyl-L-methionine (MNXM1363767; chebi:59789), C15H23N6O5S, charge 1, SMILES C[S+](CC[C@H]([NH3+])C(=O)[O-])C[C@H]1O[C@@H](N2C=NC3=C2N=CN=C3N)[C@H](O)[C@@H]1O

The same reaction in each source database:
- Rhea: [mycofactocin precursor peptide]-C-terminal glycyl-N-{[2-(4-hydroxyphenyl)ethenyl]-3-methylbutanamide} + AH2 + S-adenosyl-L-methionine = [mycofactocin precursor peptide]-C-terminal glycyl-N-{5-[(4-hydroxyphenyl)methyl]-4,4-dimethyl-2-oxopyrrolidin-3-yl}acetamide + 5'-deoxyadenosine + L-methionine + A + H(+)

Names: 3-amino-5-[(4-hydroxyphenyl)methyl]-4,4-dimethylpyrrolidin-2-one synthase
EC numbers: 4.1.99.26 (3-amino-5-[(4-hydroxyphenyl)methyl]-4,4-dimethylpyrrolidin-2-one synthase)
Source identifiers: Rhea 65500
MetaNetX MNXR194446
